Reaction pattern (SMIRKS) and its reactant and product patterns
[#1,#6:13]-[c:3]1[c:2]([H]):[n:1]:[c:6]2[c:9]([H])[c:10]([H])[c:11]([H])[c:12]([H])[c:5]2[c:4]1-[#1,#6:14]
[H][n:1]1[c:6]2[c:9]([H])[c:10]([H])[c:11]([H])[c:12]([H])[c:5]2[#6:4](-[#1,#6:14])=[#6:3](-[#1,#6:13])[#6:2]1=O

Rule 2-unsubstituted Quinoline derivative + 4-unsubstituted Quinoline derivative > Hydroquinolin-2-one derivative + Hydroquinolin-4-one derivative: [#1,#6:13]-[c:3]1[c:2]([H]):[n:1]:[c:6]2[c:9]([H])[c:10]([H])[c:11]([H])[c:12]([H])[c:5]2[c:4]1-[#1,#6:14]>>[H][n:1]1[c:6]2[c:9]([H])[c:10]([H])[c:11]([H])[c:12]([H])[c:5]2[#6:4](-[#1,#6:14])=[#6:3](-[#1,#6:13])[#6:2]1=O